AGTR1 (angiotensin II receptor type 1)
Homo sapiens, PhosphoSitePlus regulatory sites

Protein type: GPCR, family 1; Membrane protein, integral; Membrane protein, multi-pass; Receptor, GPCR
UniProt: P30556

Modified sites with a known effect (5):
- Y319 phosphorylation: YFLQLLKyIPPKAKS | function: molecular association, regulation | protein binding: PLCG1 (induced) | PMID 9516477
- T332 phosphorylation: KSHSNLStKMSTLSY | function: activity, induced; molecular association, regulation; intracellular localization; receptor internalization, altered | protein binding: ARRB1 (induced); ARRB2 (induced) | PMID 11579203; 15177932
- S335 phosphorylation: SNLSTKMsTLSYRPS | function: activity, induced; molecular association, regulation; intracellular localization; receptor internalization, altered | protein binding: ARRB1 (induced); ARRB2 (induced) | PMID 11579203; 15177932
- T336 phosphorylation: NLSTKMStLSYRPSD | function: activity, induced; molecular association, regulation; intracellular localization; receptor internalization, altered | protein binding: ARRB1 (induced); ARRB2 (induced) | PMID 11579203; 15177932
- S338 phosphorylation: STKMSTLsYRPSDNV | function: activity, induced; molecular association, regulation; intracellular localization; receptor internalization, altered | protein binding: ARRB1 (induced); ARRB2 (induced) | PMID 11579203; 15177932
